Category: rgc
Organism: Homo sapiens
Source: Surfaceome, functional category of intercellular communication
Parent category: receptor

Members (4):
1. GUCY2C, NPR1, NPR2, NPR3